Organism: Mycobacterium avium (strain 104)

Member: D-alanine--D-alanine ligase, gene ddl (MAV_3830), UniProt A0QJB2, EC 6.3.2.4
  2 D-alanine + ATP = D-alanyl-D-alanine + ADP + phosphate + H(+) [RHEA:11224]
  Cofactors: Mg(2+), Mn(2+)
  Location: Cytoplasm
  Evidence for the pathway: by sequence model
Member: Phospho-N-acetylmuramoyl-pentapeptide-transferase, gene mraY (MAV_2333), UniProt A0QF49, EC 2.7.8.13
  UDP-N-acetyl-alpha-D-muramoyl-L-alanyl-gamma-D-glutamyl-meso-2,6-diaminopimeloyl-D-alanyl-D-alanine + di-trans,octa-cis-undecaprenyl phosphate = di-trans,octa-cis-undecaprenyl diphospho-N-acetyl-alpha-D-muramoyl-L-alanyl-D-glutamyl-meso-2,6-diaminopimeloyl-D-alanyl-D-alanine + UMP [RHEA:28386]
  Cofactors: Mg(2+)
  Location: Cell membrane; Multi-pass membrane protein
  Function: Catalyzes the initial step of the lipid cycle reactions in the biosynthesis of the cell wall peptidoglycan: transfers peptidoglycan precursor phospho-MurNAc-pentapeptide from UDP-MurNAc-pentapeptide onto the lipid carrier undecaprenyl phosphate, yielding undecaprenyl-pyrophosphoryl-MurNAc-pentapeptide, known as lipid I.
  Evidence for the pathway: by sequence model
Member: UDP-N-acetylenolpyruvoylglucosamine reductase, gene murB (MAV_4668), UniProt A0QLK9, EC 1.3.1.98
  UDP-N-acetyl-alpha-D-muramate + NADP(+) = UDP-N-acetyl-3-O-(1-carboxyvinyl)-alpha-D-glucosamine + NADPH + H(+) [RHEA:12248]
  Cofactors: FAD
  Location: Cytoplasm
  Evidence for the pathway: by sequence model
Member: UDP-N-acetylmuramate--L-alanine ligase, gene murC (MAV_2337), UniProt A0QF53, EC 6.3.2.8
  UDP-N-acetyl-alpha-D-muramate + L-alanine + ATP = UDP-N-acetyl-alpha-D-muramoyl-L-alanine + ADP + phosphate + H(+) [RHEA:23372]
  Location: Cytoplasm
  Function: Cell wall formation.
  Evidence for the pathway: by sequence model
Member: UDP-N-acetylmuramoylalanine--D-glutamate ligase, gene murD (MAV_2334), UniProt A0QF50, EC 6.3.2.9
  UDP-N-acetyl-alpha-D-muramoyl-L-alanine + D-glutamate + ATP = UDP-N-acetyl-alpha-D-muramoyl-L-alanyl-D-glutamate + ADP + phosphate + H(+) [RHEA:16429]
  Location: Cytoplasm
  Function: Cell wall formation. Catalyzes the addition of glutamate to the nucleotide precursor UDP-N-acetylmuramoyl-L-alanine (UMA).
  Evidence for the pathway: by sequence model
Member: UDP-N-acetylmuramoyl-L-alanyl-D-glutamate--2,6-diaminopimelate ligase, gene murE (MAV_2331), UniProt A0QF47, EC 6.3.2.13
  UDP-N-acetyl-alpha-D-muramoyl-L-alanyl-D-glutamate + meso-2,6-diaminopimelate + ATP = UDP-N-acetyl-alpha-D-muramoyl-L-alanyl-gamma-D-glutamyl-meso-2,6-diaminopimelate + ADP + phosphate + H(+) [RHEA:23676]
  Cofactors: Mg(2+)
  Location: Cytoplasm
  Function: Catalyzes the addition of meso-diaminopimelic acid to the nucleotide precursor UDP-N-acetylmuramoyl-L-alanyl-D-glutamate (UMAG) in the biosynthesis of bacterial cell-wall peptidoglycan.
  Evidence for the pathway: by sequence model
Member: UDP-N-acetylglucosamine--N-acetylmuramyl-(pentapeptide) pyrophosphoryl-undecaprenol N-acetylglucosamine transferase, gene murG (MAV_2336), UniProt A0QF52, EC 2.4.1.227
  di-trans,octa-cis-undecaprenyl diphospho-N-acetyl-alpha-D-muramoyl-L-alanyl-D-glutamyl-meso-2,6-diaminopimeloyl-D-alanyl-D-alanine + UDP-N-acetyl-alpha-D-glucosamine = di-trans,octa-cis-undecaprenyl diphospho-[N-acetyl-alpha-D-glucosaminyl-(1->4)]-N-acetyl-alpha-D-muramoyl-L-alanyl-D-glutamyl-meso-2,6-diaminopimeloyl-D-alanyl-D-alanine + UDP + H(+) [RHEA:31227]
  Location: Cell membrane; Peripheral membrane protein; Cytoplasmic side
  Evidence for the pathway: by sequence model
Member: Glutamate racemase, gene murI (MAV_1555), UniProt A0QD02, EC 5.1.1.3
  L-glutamate = D-glutamate [RHEA:12813]
  Function: Provides the (R)-glutamate required for cell wall biosynthesis.
  Evidence for the pathway: by sequence model

Pathway: peptidoglycan biosynthesis (cell wall biogenesis) in Mycobacterium avium (strain 104).
